A biochemical reaction

Equation
(6S)-Hydroxyhyoscyamine + 2-Oxoglutarate + Oxygen <=> Scopolamine + Succinate + CO2 + H2O

Compounds
* H2O (C00001, H2O)
* Oxygen (C00007, O2)
* CO2 (C00011, CO2)
* 2-Oxoglutarate (C00026, C5H6O5)
* Succinate (C00042, C4H6O4)
* Scopolamine (C01851, C17H21NO4)
* (6S)-Hydroxyhyoscyamine (C03325, C17H23NO4)

Substrate-product pairs
* Scopolamine / (6S)-Hydroxyhyoscyamine (RC00989)

Pathways
* Tropane, piperidine and pyridine alkaloid biosynthesis (map00960)
* Metabolic pathways (map01100)
* Biosynthesis of secondary metabolites (map01110)

Name of this reaction: (6S)-6beta-hydroxyhyoscyamine,2-oxoglutarate:oxygen oxidoreductase (epoxide-forming)
KEGG reaction R03737

Enzymes
* 6beta-hydroxyhyoscyamine epoxidase (EC 1.14.20.13)

Orthologs
* hyoscyamine (6S)-dioxygenase / 6beta-hydroxyhyoscyamine epoxidase (H6H, K12692)

Cross-references
* RHEA: 12800
